2-n-butyl-9-methyl-8-(1,2,3)triazol-2-yl-9H-purin-6-ylamine
Rattus norvegicus, Comparative Toxicogenomics Database, MeSH C506291

Interactions in context:
- [2-n-butyl-9-methyl-8-(1,2,3)triazol-2-yl-9H-purin-6-ylamine binds to ADORA2A protein] which results in decreased susceptibility to Rotenone (PMID 19416678)
